butanoate + NADPH + ATP + H(+) = butanal + AMP + diphosphate + NADP(+)
Rhea reaction RHEA:68916

Left side:
- butanoate [butyrate]: CHEBI:17968; formula C4H7O2, charge -1; SMILES CCCC(=O)[O-]
- NADPH [NADPH(4−)]: CHEBI:57783; formula C21H26N7O17P3, charge -4; SMILES NC(=O)C1=CN([C@@H]2O[C@H](COP(=O)([O-])OP(=O)([O-])OC[C@H]3O[C@@H](n4cnc5c(N)ncnc54)[C@H](OP(=O)([O-])[O-])[C@@H]3O)[C@@H](O)[C@H]2O)C=CC1
- ATP [ATP(4−)]: CHEBI:30616; formula C10H12N5O13P3, charge -4; SMILES Nc1ncnc2c1ncn2[C@@H]1O[C@H](COP(=O)([O-])OP(=O)([O-])OP(=O)([O-])[O-])[C@@H](O)[C@H]1O
- H(+) [hydron]: CHEBI:15378; formula H, charge 1; SMILES [H+]
Right side:
- butanal: CHEBI:15743; formula C4H8O, charge 0; SMILES CCCC=O
- AMP [adenosine 5'-monophosphate(2−)]: CHEBI:456215; formula C10H12N5O7P, charge -2; SMILES Nc1ncnc2c1ncn2[C@@H]1O[C@H](COP(=O)([O-])[O-])[C@@H](O)[C@H]1O
- diphosphate [diphosphate(3−)]: CHEBI:33019; formula HO7P2, charge -3; SMILES O=P([O-])([O-])OP(=O)([O-])O
- NADP(+) [NADP(3−)]: CHEBI:58349; formula C21H25N7O17P3, charge -3; SMILES NC(=O)c1ccc[n+]([C@@H]2O[C@H](COP(=O)([O-])OP(=O)([O-])OC[C@H]3O[C@@H](n4cnc5c(N)ncnc54)[C@H](OP(=O)([O-])[O-])[C@@H]3O)[C@@H](O)[C@H]2O)c1
Reaction SMILES (left to right): CCCC(=O)[O-].NC1=NC=NC2=C1N=CN2[C@@H]1O[C@H](COP(=O)([O-])OP(=O)([O-])OP(=O)([O-])[O-])[C@@H](O)[C@H]1O.NC(=O)C1=CN([C@@H]2O[C@H](COP(=O)([O-])OP(=O)([O-])OC[C@H]3O[C@@H](N4C=NC5=C4N=CN=C5N)[C@H](OP(=O)([O-])[O-])[C@@H]3O)[C@@H](O)[C@H]2O)C=CC1.[H+]>>[H]C(=O)CCC.NC1=NC=NC2=C1N=CN2[C@@H]1O[C@H](COP(=O)([O-])[O-])[C@@H](O)[C@H]1O.O=P([O-])([O-])OP(=O)([O-])O.NC(=O)C1=CC=C[N+]([C@@H]2O[C@H](COP(=O)([O-])OP(=O)([O-])OC[C@H]3O[C@@H](N4C=NC5=C4N=CN=C5N)[C@H](OP(=O)([O-])[O-])[C@@H]3O)[C@@H](O)[C@H]2O)=C1
Status: approved, chemically balanced.
Specific form of: a carboxylate + NADPH + ATP + H(+) = an aldehyde + AMP + diphosphate + NADP(+) (RHEA:50916)

Enzymes curated in Swiss-Prot (1 proteins, 1 organisms):
- Neurospora crassa (strain ATCC 24698 / 74-OR23-1A / CBS 708.71 / DSM 1257 / FGSC 987): NCU05000, Carboxylic acid reductase (Q7RW48; physiological direction left-to-right; experimental; PMID:29515539)

Literature: PMID:29515539
